MNXR173965: 6-(2-amino-2-carboxyethyl)-7,8-dioxo-1,2,3,4,5,6,7,8-octahydroquinoline-2,4-dicarboxylate:oxygen oxidoreductase (cyclizing) [incorrect]

Reaction: 6-(2-amino-2-carboxyethyl)-7,8-dioxo-1,2,3,4,7,8-hexahydroquinoline-2,4-dicarboxylate (MNXM3877) + 3 O2 (MNXM735438) = 2,4,6-tricarboxylic-pyrrolo[2,3-5,6]quinoline 8,9-quinone (MNXM468671) + 2 H2O2 (MNXM732620) + 2 H2O (WATER)
Not balanced or not checked.
Compounds:
- 6-(2-amino-2-carboxyethyl)-7,8-dioxo-1,2,3,4,7,8-hexahydroquinoline-2,4-dicarboxylate (MNXM3877; chebi:58778), C14H12N2O8, charge -2, SMILES [NH3+]C(CC1=CC2=C(NC(C(=O)[O-])CC2C(=O)[O-])C(=O)C1=O)C(=O)[O-]
- O2 (MNXM735438; chebi:15379), O2, charge 0, SMILES O=O
- 2,4,6-tricarboxylic-pyrrolo[2,3-5,6]quinoline 8,9-quinone (MNXM468671; seedM:cpd24759), C14H5N2O8, charge -3, SMILES O=C([O-])C1=CC2=C(N1)C1=C(N=C(C(=O)[O-])CC1C(=O)[O-])C(=O)C2=O
- H2O2 (MNXM732620; chebi:16240), H2O2, charge 0, SMILES [H]OO[H]
- H2O (WATER; mnx:WATER), H2O, charge 0, SMILES [H]O[H]
EC numbers: 1.3.3.11 (pyrroloquinoline-quinone synthase)

The same reaction in each source database:
- ModelSEED rxn17225 (6-(2-amino-2-carboxyethyl)-7,8-dioxo-1,2,3,4,5,6,7,8-octahydroquinoline-2,4-dicarboxylate:oxygen oxidoreductase (cyclizing) [incorrect]; 1.3.3.11-RXN.c; 6-(2-amino-2-carboxyethyl)-7,8-dioxo-1,2,3,4,7,8-hexahydroquinoline-2,4-dicarboxylate:oxygen oxidoreductase (cyclizing); PqqC; pyrroloquinoline-quinone synthase): 3 O2 + H+ + 6-(2-Amino-2-carboxyethyl)-7,8-dioxo-1,2,3,4,7,8-hexahydroquinoline- 2,4-dicarboxylate = 2 H2O + 2 H2O2 + 2,4,6-tricarboxylic-pyrrolo[2,3-5,6]quinoline 8,9-quinone
